Cd19: innate immunity interactions
Curated in InnateDB. Organism: Mus musculus.

- Pax5 physically associates with Cd19 promoter (physical association; Cd19 DNA). chromatin immunoprecipitation assay, splenocyte, spleen, PMID 17513763